One subsystem of Oliveira2022 - GSM Model of the Xylella fastidiosa’s_iMS508 (BioModels MODEL2205020002), a genome-scale metabolic model of Xylella fastidiosa: 58 reactions and 36 genes.

1. ATP+Sulfate=>Diphosphate+Adenylylsulfate, EC 2.7.7.4
   ATP + Sulfate => Diphosphate + Adenylyl sulfate  (cytoplasmic)
   Genes: B9J09_RS07340 and B9J09_RS07335

2. ATP+Adenylylsulfate<=>ADP+3'-Phosphoadenylylsulfate, EC 2.7.1.25
   ATP + Adenylyl sulfate <=> ADP + 3\'-Phosphoadenylyl sulfate  (cytoplasmic)
   Genes: B9J09_RS07335

3. XTP+H2O=>Xanthosine5'-phosphate+Diphosphate, EC 3.6.1.66
   H2O + XTP => Diphosphate + Xanthosine 5\'-phosphate  (cytoplasmic)
   Genes: B9J09_RS07310

4. Xanthosine5'-phosphate+Diphosphate=>Xanthine+5-Phospho-alpha-D-ribose1-diphosphate, EC 2.4.2.8, 2.4.2.22
   Diphosphate + Xanthosine 5\'-phosphate => Xanthine + 5-Phospho-alpha-D-ribose 1-diphosphate  (cytoplasmic)
   Genes: B9J09_RS03245

5. L-Glutamine+5-Phospho-alpha-D-ribose1-diphosphate+H2O=>5-Phosphoribosylamine+Diphosphate+L-Glutamate, EC 2.4.2.14
   L-Glutamine + H2O + 5-Phospho-alpha-D-ribose 1-diphosphate => Diphosphate + 5-Phosphoribosylamine + L-Glutamate  (cytoplasmic)
   Genes: B9J09_RS04925

6. ATP+5-Phosphoribosylamine+Glycine=>ADP+Orthophosphate+5'-Phosphoribosylglycinamide, EC 6.3.4.13
   Glycine + 5-Phosphoribosylamine + ATP => 5\'-Phosphoribosylglycinamide + ADP + Orthophosphate  (cytoplasmic)
   Genes: B9J09_RS04795

7. 10-Formyltetrahydrofolate+5'-Phosphoribosylglycinamide<=>Tetrahydrofolate+5'-Phosphoribosyl-N-formylglycinamide, EC 2.1.2.2
   5\'-Phosphoribosylglycinamide + 10-Formyltetrahydrofolate <=> Tetrahydrofolate + 5\'-Phosphoribosyl-N-formylglycinamide  (cytoplasmic)
   Genes: purN

8. 10-Formyltetrahydrofolate+1-(5'-Phosphoribosyl)-5-amino-4-imidazolecarboxamide<=>Tetrahydrofolate+1-(5'-Phosphoribosyl)-5-formamido-4-imidazolecarboxamide, EC 2.1.2.3
   10-Formyltetrahydrofolate + 1-(5\'-Phosphoribosyl)-5-amino-4-imidazolecarboxamide <=> Tetrahydrofolate + 1-(5\'-Phosphoribosyl)-5-formamido-4-imidazolecarboxamide  (cytoplasmic)
   Genes: B9J09_RS04800

9. IMP+H2O<=>1-(5'-Phosphoribosyl)-5-formamido-4-imidazolecarboxamide, EC 3.5.4.10
   IMP + H2O <=> 1-(5\'-Phosphoribosyl)-5-formamido-4-imidazolecarboxamide  (cytoplasmic)
   Genes: B9J09_RS04800

10. ATP+5'-Phosphoribosyl-N-formylglycinamide+L-Glutamine+H2O=>ADP+Orthophosphate+2-(Formamido)-N1-(5'-phosphoribosyl)acetamidine+L-Glutamate, EC 6.3.5.3
   L-Glutamine + 5\'-Phosphoribosyl-N-formylglycinamide + ATP + H2O => ADP + Orthophosphate + L-Glutamate + 2-(Formamido)-N1-(5\'-phosphoribosyl)acetamidine  (cytoplasmic)
   Genes: B9J09_RS07685

11. ATP+2-(Formamido)-N1-(5'-phosphoribosyl)acetamidine=>ADP+Orthophosphate+Aminoimidazoleribotide, EC 6.3.3.1
   ATP + 2-(Formamido)-N1-(5\'-phosphoribosyl)acetamidine => ADP + Orthophosphate + Aminoimidazole ribotide  (cytoplasmic)
   Genes: B9J09_RS02305

12. ATP+Aminoimidazoleribotide+HCO3-+H+=>ADP+Orthophosphate+5-Carboxyamino-1-(5-phospho-D-ribosyl)imidazole, EC 6.3.4.18
   ATP + Aminoimidazole ribotide + HCO3- + H+ => ADP + Orthophosphate + 5-Carboxyamino-1-(5-phospho-D-ribosyl)imidazole  (cytoplasmic)
   Genes: B9J09_RS11415

13. 5-Carboxyamino-1-(5-phospho-D-ribosyl)imidazole<=>1-(5-Phospho-D-ribosyl)-5-amino-4-imidazolecarboxylate, EC 5.4.99.18
   5-Carboxyamino-1-(5-phospho-D-ribosyl)imidazole <=> 1-(5-Phospho-D-ribosyl)-5-amino-4-imidazolecarboxylate  (cytoplasmic)
   Genes: B9J09_RS11420

14. ATP+1-(5-Phospho-D-ribosyl)-5-amino-4-imidazolecarboxylate+L-Aspartate=>ADP+Orthophosphate+1-(5'-Phosphoribosyl)-5-amino-4-(N-succinocarboxamide)-imidazole, EC 6.3.2.6
   L-Aspartate + ATP + 1-(5-Phospho-D-ribosyl)-5-amino-4-imidazolecarboxylate => ADP + 1-(5\'-Phosphoribosyl)-5-amino-4-(N-succinocarboxamide)-imidazole + Orthophosphate  (cytoplasmic)
   Genes: purC

15. 1-(5'-Phosphoribosyl)-5-amino-4-(N-succinocarboxamide)-imidazole<=>Fumarate+1-(5'-Phosphoribosyl)-5-amino-4-imidazolecarboxamide, EC 4.3.2.2
   1-(5\'-Phosphoribosyl)-5-amino-4-(N-succinocarboxamide)-imidazole <=> Fumarate + 1-(5\'-Phosphoribosyl)-5-amino-4-imidazolecarboxamide  (cytoplasmic)
   Genes: B9J09_RS07100

16. Hypoxanthine+5-Phospho-alpha-D-ribose1-diphosphate=>IMP+Diphosphate, EC 2.4.2.8
   Hypoxanthine + 5-Phospho-alpha-D-ribose 1-diphosphate => Diphosphate + IMP  (cytoplasmic)
   Genes: B9J09_RS03245

17. IMP+H2O=>Inosine+Orthophosphate, EC 3.1.3.99, 3.1.3.5
   IMP + H2O => Inosine + Orthophosphate  (cytoplasmic)
   Genes: B9J09_RS04440 or B9J09_RS10210

18. GTP+IMP+L-Aspartate=>GDP+Orthophosphate+N6-(1,2-Dicarboxyethyl)-AMP, EC 6.3.4.4
   L-Aspartate + GTP + IMP => Orthophosphate + GDP + N6-(1,2-Dicarboxyethyl)-AMP  (cytoplasmic)
   Genes: purA

19. N6-(1,2-Dicarboxyethyl)-AMP=>Fumarate+AMP, EC 4.3.2.2
   N6-(1,2-Dicarboxyethyl)-AMP => Fumarate + AMP  (cytoplasmic)
   Genes: B9J09_RS07100

20. IMP+NAD++H2O<=>Xanthosine5'-phosphate+NADH+H+, EC 1.1.1.205
   IMP + NAD+ + H2O <=> NADH + Xanthosine 5\'-phosphate + H+  (cytoplasmic)
   Genes: B9J09_RS02910

21. Xanthosine5'-phosphate+H2O=>Xanthosine+Orthophosphate, EC 3.1.3.5
   H2O + Xanthosine 5\'-phosphate => Xanthosine + Orthophosphate  (cytoplasmic)
   Genes: B9J09_RS10210 or B9J09_RS04440

22. ATP+Xanthosine5'-phosphate+Ammonia=>AMP+Diphosphate+GMP, EC 6.3.5.2
   Ammonia + ATP + Xanthosine 5\'-phosphate => Diphosphate + AMP + GMP  (cytoplasmic)
   Genes: B9J09_RS02200 or B9J09_RS02915

23. GMP+Diphosphate=>Guanine+5-Phospho-alpha-D-ribose1-diphosphate, EC 2.4.2.8, 2.4.2.7, 2.4.2.22
   Diphosphate + GMP => Guanine + 5-Phospho-alpha-D-ribose 1-diphosphate  (cytoplasmic)
   Genes: B9J09_RS03245

24. ATP+GMP<=>ADP+GDP, EC 2.7.4.8
   ATP + GMP <=> ADP + GDP  (cytoplasmic)
   Genes: B9J09_RS07325

25. GMP+H2O=>Guanosine+Orthophosphate, EC 3.1.3.5
   H2O + GMP => Guanosine + Orthophosphate  (cytoplasmic)
   Genes: B9J09_RS04440 or B9J09_RS10210

26. ATP+Xanthosine5'-phosphate+L-Glutamine+H2O=>AMP+Diphosphate+GMP+L-Glutamate, EC 6.3.5.2
   L-Glutamine + ATP + H2O + Xanthosine 5\'-phosphate => Diphosphate + AMP + L-Glutamate + GMP  (cytoplasmic)
   Genes: B9J09_RS02200 or B9J09_RS02915

27. ATP+dIDP<=>ADP+dITP, EC 2.7.4.6
   dIDP + ATP <=> ADP + dITP  (cytoplasmic)
   Genes: ndk

28. dITP+H2O=>2'-Deoxyinosine5'-phosphate+Diphosphate, EC 3.6.1.66
   dITP + H2O => Diphosphate + 2\'-Deoxyinosine 5\'-phosphate  (cytoplasmic)
   Genes: B9J09_RS07310

29. P1,P4-Bis(5'-adenosyl)tetraphosphate+H2O=>2ADP, EC 3.6.1.41
   P1,P4-Bis(5\'-adenosyl)tetraphosphate + H2O => 2 ADP  (cytoplasmic)
   Genes: apaH

30. dGMP+H2O=>Deoxyguanosine+Orthophosphate, EC 3.1.3.89, 3.1.3.5
   dGMP + H2O => Orthophosphate + Deoxyguanosine  (cytoplasmic)
   Genes: B9J09_RS10210 or B9J09_RS04440

31. AMP+H2O=>Adenosine+Orthophosphate, EC 3.1.3.5
   AMP + H2O => Adenosine + Orthophosphate  (cytoplasmic)
   Genes: B9J09_RS04440 or B9J09_RS10210

32. ATP+Adenosine=>ADP+AMP, EC 2.7.1.74, 2.7.1.20
   Adenosine + ATP => ADP + AMP  (cytoplasmic)

33. ATP+Aminoimidazoleribotide+HCO3-+H+=>ADP+Orthophosphate+5-Carboxyamino-1-(5-phospho-D-ribosyl)imidazole, EC 6.3.4.18
   ATP + HCO3- + Aminoimidazole ribotide + H+ => ADP + Orthophosphate + 5-Carboxyamino-1-(5-phospho-D-ribosyl)imidazole  (periplasmic)
   Genes: B9J09_RS11415

34. GDP+Thioredoxin=>dGDP+Thioredoxindisulfide+H2O, EC 1.17.4.1
   GDP + Thioredoxin => dGDP + Thioredoxin disulfide + H2O  (cytoplasmic)
   Genes: B9J09_RS08730 and B9J09_RS08735

35. dGDP+Phosphoenolpyruvate=>dGTP+Pyruvate, EC 2.7.1.40
   Phosphoenolpyruvate + dGDP => dGTP + Pyruvate  (cytoplasmic)
   Genes: B9J09_RS10375

36. ATP+dGDP<=>ADP+dGTP, EC 2.7.4.6
   dGDP + ATP <=> dGTP + ADP  (cytoplasmic)
   Genes: ndk

37. ATP+dGMP<=>ADP+dGDP, EC 2.7.4.8, 2.7.4.12
   dGMP + ATP <=> ADP + dGDP  (cytoplasmic)
   Genes: B9J09_RS07325

38. ATP+dAMP=>ADP+dADP, EC 2.7.4.3, 2.7.4.11
   dAMP + ATP => ADP + dADP  (cytoplasmic)
   Genes: adk

39. dADP+Phosphoenolpyruvate=>dATP+Pyruvate, EC 2.7.1.40
   dADP + Phosphoenolpyruvate => dATP + Pyruvate  (cytoplasmic)
   Genes: B9J09_RS10375

40. ATP+dADP<=>ADP+dATP, EC 2.7.4.6
   dADP + ATP <=> ADP + dATP  (cytoplasmic)
   Genes: ndk

41. ATP+H2O=>AMP+Diphosphate, EC 3.6.1.9, 3.6.1.8
   ATP + H2O => Diphosphate + AMP  (cytoplasmic)
   Genes: B9J09_RS09080 or B9J09_RS00820

42. AMP+Diphosphate=>Adenine+5-Phospho-alpha-D-ribose1-diphosphate, EC 2.4.2.8, 2.4.2.7
   Diphosphate + AMP => Adenine + 5-Phospho-alpha-D-ribose 1-diphosphate  (cytoplasmic)
   Genes: B9J09_RS03245

43. ADP+Phosphoenolpyruvate=>ATP+Pyruvate, EC 2.7.1.40
   ADP + Phosphoenolpyruvate => ATP + Pyruvate  (cytoplasmic)
   Genes: B9J09_RS10375

44. Thioredoxin+ADP=>dADP+Thioredoxindisulfide+H2O, EC 1.17.4.1
   ADP + Thioredoxin => dADP + Thioredoxin disulfide + H2O  (cytoplasmic)
   Genes: B9J09_RS08730 and B9J09_RS08735

45. alpha-D-Ribose1-phosphate<=>D-Ribose5-phosphate, EC 5.4.2.7, 5.4.2.2
   alpha-D-Ribose 1-phosphate <=> D-Ribose 5-phosphate  (cytoplasmic)
   Genes: B9J09_RS01170 or B9J09_RS00650

46. ATP+D-Ribose5-phosphate=>AMP+5-Phospho-alpha-D-ribose1-diphosphate, EC 2.7.6.1
   D-Ribose 5-phosphate + ATP => AMP + 5-Phospho-alpha-D-ribose 1-diphosphate  (cytoplasmic)
   Genes: B9J09_RS11310

47. GTP+H2O=>GMP+Diphosphate, EC 3.6.1.8
   GTP + H2O => Diphosphate + GMP  (cytoplasmic)
   Genes: B9J09_RS00820

48. ATP+GDP<=>ADP+GTP, EC 2.7.4.6
   ATP + GDP <=> ADP + GTP  (cytoplasmic)
   Genes: ndk

49. ATP+AMP=>2ADP, EC 2.7.4.3
   AMP + ATP => 2 ADP  (cytoplasmic)
   Genes: adk

50. AMP+H2O=>Adenine+D-Ribose5-phosphate, EC 3.2.2.4
   AMP + H2O => D-Ribose 5-phosphate + Adenine  (cytoplasmic)
   Genes: B9J09_RS02050

51. ATP+IDP<=>ADP+ITP, EC 2.7.4.6
   IDP + ATP <=> ITP + ADP  (cytoplasmic)
   Genes: ndk

52. ITP+H2O=>IMP+Diphosphate, EC 3.6.1.8, 3.6.1.66
   ITP + H2O => Diphosphate + IMP  (cytoplasmic)
   Genes: B9J09_RS07310 or B9J09_RS00820

53. dAMP+H2O=>Deoxyadenosine+Orthophosphate, EC 3.1.3.89, 3.1.3.5
   dAMP + H2O => Deoxyadenosine + Orthophosphate  (cytoplasmic)
   Genes: B9J09_RS10210 or B9J09_RS04440

54. GDP+Phosphoenolpyruvate=>GTP+Pyruvate, EC 2.7.1.40
   Phosphoenolpyruvate + GDP => GTP + Pyruvate  (cytoplasmic)
   Genes: B9J09_RS10375

55. ATP+H2O=>ADP+Orthophosphate, EC 3.6.1.8, 3.6.1.5, 3.6.1.15
   ATP + H2O => ADP + Orthophosphate  (cytoplasmic)
   Genes: B9J09_RS00820

56. ATP+GTP=>AMP+Guanosine3'-diphosphate5'-triphosphate, EC 2.7.6.5
   GTP + ATP => Guanosine 3\'-diphosphate 5\'-triphosphate + AMP  (cytoplasmic)
   Genes: B9J09_RS01560 or B9J09_RS08145

57. Guanosine3'-diphosphate5'-triphosphate+H2O=>Guanosine3',5'-bis(diphosphate)+Orthophosphate, EC 3.6.1.11, 3.6.1.40
   Guanosine 3\'-diphosphate 5\'-triphosphate + H2O => Guanosine 3\',5\'-bis(diphosphate) + Orthophosphate  (cytoplasmic)
   Genes: B9J09_RS11055

58. Guanosine3',5'-bis(diphosphate)+H2O<=>GDP+Diphosphate, EC 3.1.7.2
   Guanosine 3\',5\'-bis(diphosphate) + H2O <=> Diphosphate + GDP  (cytoplasmic)
   Genes: B9J09_RS01560

Subsystem: Purine metabolism